Pathway figure: Proposed SPB duplication pathway, showing the requirement for CDC37 function in timing and execution of this event (adapted from )
Paper: The Yeast CDC37 Gene Interacts with MPS1 and Is Required for Proper Execution of Spindle Pole Body Duplication. Amy R. Schutz, et al. J Cell Biol. 1997 Mar 10;136(5):969-982. PMC2132477, F9

Caption: Proposed SPB duplication pathway, showing the requirement for CDC37 function in timing and execution of this event (adapted from ). CDC28 and MPS1 act at nearly the same time in the early stages of duplication. The cdc37-1 mutant phenotype may result from effects on both kinases, and CDC37 might also affect CDC28 function later in the cell cycle. The “+” signs indicate both genetic and biochemical links but do not necessarily imply physical interaction between the gene products. Note that the requirement for CDC37 function in SPB duplication occurs later than the requirement for CDC37 in the execution of Start. The aberrant SPB structures in mps2 and cdc37 strains are shown branching off from the pathway at the same point. Because mps2 cdc37 double mutant strains display a synthetic phenotype rather than a clear epistatic relationship, the execution points of these two genes cannot be ordered relative to one another.
